# NPR1
Type: protein
Organism: Homo sapiens
Identifier: P16066
Protein name: Atrial natriuretic peptide receptor 1

Targets:
NPR1 up-regulates the activity of ORM1 by phosphorylation. PMID 23363605
NPR1 up-regulates the activity of ORM2 by phosphorylation. PMID 23363605
NPR1 down-regulates the activity of ART1 by phosphorylation. PMID 33024932